# acetyl-CoA hydrolase
KEGG ortholog K01067
Symbol: ACH1
EC: 3.1.2.1

[Reactions catalysed]
  Acetyl-CoA + H2O <=> CoA + Acetate (R00227)

[Pathways]
  Pyruvate metabolism (map00620)
  Metabolic pathways (map01100)

[Functional classification]
  Enzymes > 3. Hydrolases > 3.1  Acting on ester bonds > 3.1.2  Thioester hydrolases > 3.1.2.1  acetyl-CoA hydrolase

[Genes in model organisms]
  Homo sapiens (human): ACOT12
  Mus musculus (house mouse): Acot12
  Saccharomyces cerevisiae (budding yeast): ACH1
  Rattus norvegicus (rat): Acot12
  Danio rerio (zebrafish): acot12
  Schizosaccharomyces pombe (fission yeast): ach1

[Cross-references]
  COG: COG0427
  GO: 0003986

[References]
  Suematsu N et al. Molecular cloning and functional expression of rat liver cytosolic acetyl-CoA hydrolase. Eur J Biochem 268:2700-9 (2001) doi:10.1046/j.1432-1327.2001.02162.x
